OptFlux repository model iCyj826: Synthesis and degradation of ketone bodies
Organism: an organism that the file does not name
1 reaction and 1 gene.
The model file names no subsystems; reactions are grouped by the subsystem or pathway that their identifiers have in BiGG, VMH, KEGG or MetaCyc, so a group may be only a fragment of its pathway.

reaction | equation | compartment | EC | gene rule | PMID
(R)-3-Hydroxybutanoate:NAD+ oxidoreductase | NAD + (R)-3-Hydroxybutanoate <=> NADH + H+ + Acetoacetate | cytosol | 1.1.1.30 | Cyan7822_4863 | -